EC 3.4.21.53: Endopeptidase La (BRENDA) (part 5 of 15)
Reaction: hydrolysis of proteins in presence of ATP

Cofactors:
- Mg2+-activated LonA degrades unfolded protein or peptides without ATP; Meiothermus taiwanensis [Su 2016]
- adenylyl 5-imidodiphosphate, can replace ATP, shows a reduced peptidase activity; Escherichia coli [Vineyard 2006b]
- an ATP-independent Lon-like protease; Meiothermus taiwanensis [Liao 2013]
- maintenance of the holoenzyme does not require the addition of ATP. ATP binding induces conformational changes in the holoenzyme; Saccharomyces cerevisiae [Lee 2008]
- oligomerization is independent of ATP; Escherichia coli, Mycolicibacterium smegmatis [Lee 2008]
- ADP (results in 72% activity with substrate alpha-casein, and 64% with peptide substrate glutaryl-Ala-Ala-Phe-4-methoxy-beta-naphthylamide compared to ATP in presence of Mg2+); Methanobrevibacter smithii [Pei 2016]
- AMPPNP (5'-adenylyl imidodiphosphate, results in 80% activity with substrate alpha-casein, and 92% with peptide substrate glutaryl-Ala-Ala-Phe-4-methoxy-beta-naphthylamide compared to ATP in presence of Mg2+); Methanobrevibacter smithii [Pei 2016]
- AMPPNP (adenylylimidodiphosphate, is not as effective as ATP, slight activation); Meiothermus taiwanensis [Su 2016]
- ATP; Homo sapiens, Escherichia coli, Brevibacillus brevis, Myxococcus xanthus, Mycolicibacterium smegmatis, Saccharomyces cerevisiae, Rattus norvegicus, Campylobacter jejuni, Pseudomonas putida, Xanthomonas citri pv. citri [Wang 1993, Chung 1981, Ito 1992, Tojo 1993, Rudyak 2001, Teichmann 1996, Savel'ev 1998, Ngo 2007, Cohn 2007, Luo 2008, Kuroda 2006, Bertani 2007, Choy 2007, Lu 2007, Lee 2006b, Granot 2007, Rotanova 2006, Zhou 2018, Brown 2018, Kunova 2017]
- ATP (ADP bound to the ATPase region stabilizes the enzyme); Homo sapiens [Kereiche 2014]
- ATP (ADP remains on the enzyme); Escherichia coli [Menon 1987b]
- ATP (ATP hydrolysis is essential for hydrolysis of proteins); Escherichia coli, Rattus norvegicus [Waxman 1982, Desautels 1982, Goldberg 1985]
- ATP (ATP hydrolysis is not essential for hydrolysis of peptides); Escherichia coli [Goldberg 1985]
- ATP (ATP hydrolysis is not stoichiometrically linked with proteolysis); Escherichia coli [Fischer 1993]
- ATP (ATP- or ATP-analog-binding in the presence of EDTA); Escherichia coli [Menon 1987b]
- ATP (ATP-binding domain); Escherichia coli [Chin 1988]
- ATP (ATP-binding is reversible); Escherichia coli [Menon 1987b]
- ATP (ATP-dependent); Saccharomyces cerevisiae, Escherichia coli [Wagner 1997, van Dyck 1998, Van Dyck 1994]
- ATP (ATP-dependent protease); Escherichia coli, Rattus norvegicus, Saccharomyces cerevisiae, Brevibacillus brevis, Myxococcus xanthus, Homo sapiens, Bos taurus [Waxman 1982, Larimore 1982, Desautels 1982, Waxman 1985, Goldberg 1985, Waxman 1986, Sonezaki 1995, Edmunds 1986, Goldberg 1987, Maurizi 1987, Menon 1987a, Menon 1987b, Menon 1987c, Chin 1988, Modha 1990, Kutejova 1993, Suzuki 1995, Wang 1993, Fischer 1993, Sonezaki 1994, Goldberg 1994, Goldberg 1992]
- ATP (ATP-dependent protease, the enzyme contains an AAA-like domain that lacks the conserved ATPase motifs. The LonC AAA-like domain is inserted with a large domain predicted to be largely alpha-helical, the unique Lon-insertion domain is disordered in the full-length crystal structure of Meiothermus taiwanensis LonC); Meiothermus taiwanensis [Li 2013]
- ATP (ATPase domain that includes AAA+ modules); Escherichia coli, Archaeoglobus fulgidus [Rotanova 2006]
- ATP (ClpXP is a ATP-dependent protease. ClpXP displays a basal rate of ATP hydrolysis even when not engaged in protein degradation and in the presence of ssrA-tagged substrate PR65/A, although not with UCH-L1-ssrA, the ATPase rate is stimulated); Escherichia coli [Sivertsson 2019]
- ATP (MgATP2- rather than ATP4-); Escherichia coli [Larimore 1982, Waxman 1985, Goldberg 1985]
- ATP (MnATP2- or CaATP2- rather than ATP4-); Escherichia coli [Larimore 1982]
- ATP (a ofmitochondrial ATP-dependent protease); Arabidopsis thaliana [Smakowska 2014]
- ATP (activates); Meiothermus taiwanensis [Su 2016]
- ATP (activates, the ATP-binding site is situated at the interface between the alpha/beta-subdomain and the alpha-subdomain. Motifs for ATP hydrolysis and nucleotide sensing are well conserved at the interface. Structure, detailed overview); Thermococcus onnurineus [An 2015]
- ATP (activation only in the presence of Mg2+); Escherichia coli, Rattus norvegicus [Waxman 1982, Larimore 1982, Desautels 1982, Waxman 1985, Goldberg 1985]
- ATP (at physiological concentrations); Rattus norvegicus [Desautels 1982]
- ATP (best activator of the peptidase activity); Escherichia coli [Vineyard 2006b]
- ATP (binding of ATP induces a conformational change that facilitates the coupling of nucleotide hydrolysis with peptide substrate delivery to the peptidase active site); Escherichia coli [Patterson 2004]
- ATP (binds to enzyme as allosteric activator allowing peptide bond hydrolysis with subsequent ATP hydrolysis); Escherichia coli [Goldberg 1985]
- ATP (conformational changes are induced by ATP binding and hydrolysis); Homo sapiens [Kereiche 2016]
- ATP (dependent on); Pseudomonas aeruginosa, Pseudomonas protegens, Escherichia coli, Methanobrevibacter smithii, Homo sapiens, Thermococcus onnurineus, Mus musculus, Saccharomyces cerevisiae, Thermococcus kodakarensis, Archaeoglobus fulgidus, Thermoplasma acidophilum, Natrialba magadii, Haloferax volcanii, Erwinia amylovora [Takaya 2008, Takeuchi 2014, Wohlever 2014, Gur 2012, Andrianova 2014, Pei 2016, Pinti 2016, Gimenez 2015, Lee 2018, Kudzhaev 2015]
- ATP (diphosphate, adenyl-5'-yl methylene diphosphate, GTP, UTP and CTP at 1 mM have no effect on the binding of ATP to the enzyme); Escherichia coli [Menon 1987b]
- ATP (effect of enzyme purification or storage on stimulation by ATP); Escherichia coli [Waxman 1985]
- ATP (enzyme binds 2 mol ATP/tetramer in the absence of divalent cations or at 0.01 mM ATP in the presence of Mn2+ or Mg2+); Escherichia coli [Menon 1987b]
- ATP (enzyme binds 4 mol ATP per tetramer); Escherichia coli [Menon 1987c]
- ATP (enzyme binds 4 mol ATP per tetramer at ATP concentrations above 0.01 mM); Escherichia coli [Menon 1987b]
- ATP (enzyme tetramer has high and low affinity binding sites for ATP); Escherichia coli [Goldberg 1994]
- ATP (enzyme tetramer has two high and two low affinity binding sites for ATP); Escherichia coli [Goldberg 1987]
- ATP (in the absence of ATP, no peptide cleavage is observed); Salmonella enterica subsp. enterica serovar Typhimurium, Homo sapiens [Frase 2006]
- ATP (low-affinity and high-affinity ATP sites); Escherichia coli [Vineyard 2006a]
- ATP (only phosphate is released after ATP hydrolysis); Escherichia coli [Goldberg 1987, Menon 1987b]
- ATP (optimal peptide cleavage by lon requires hydrolysis of ATP to fully activate the proteolytic site); Escherichia coli [Patterson-Ward 2007]
- ATP (physiological activator); Escherichia coli [Thomas-Wohlever 2002]
- ATP (proteolytically inactive mutant enzyme with completely unaffected ATPase activity); Escherichia coli [Fischer 1993]
- ATP (rapid depletion of ATP prevents proteolysis); Escherichia coli [Larimore 1982]
- ATP (required); Escherichia coli [Kudzhaev 2017]
- ATP (required, protein degradation by Lon is dependent on energy obtained from ATP hydrolysis, modelng of the structure of hexameric ATPase domain of EcLon protease using the comparative modeling approach, overview); Escherichia coli [Karlowicz 2017]
- ATP (requirement); Escherichia coli [Waxman 1982, Larimore 1982, Sonezaki 1995, Edmunds 1986, Goldberg 1987, Maurizi 1987, Menon 1987b, Modha 1990, Goldberg 1994, Goldberg 1992]
- ATP (splitting of high-energy bond of ATP is required for protein breakdown); Escherichia coli [Goldberg 1985]
- ATP (two ATP molecules are hydrolyzed for each peptide bond cleaved in proteins); Escherichia coli [Goldberg 1987, Menon 1987a, Goldberg 1994, Goldberg 1992]
- ATP ATP-dependent protease; Escherichia coli [Baker 1989]
- ATP dependent on; Escherichia coli [Kudzhaev 2018]
- ATP dependent on, stimulation of ATPase activity by substrates. The ATPase cycle of the basic residue(s) adjoining the substrate-binding groove of LonA is involved in substrate degradation; Meiothermus taiwanensis [Lin 2016]
- ATP protease La is an ATP-dependent protease, it requires ATP hydrolysis to digest larger, intact proteins, but can cleave small, fluorogenic peptides such as Glu-Ala-Ala-Phe-MNA by only binding, but not hydrolyzing, ATP; Homo sapiens [Ambro 2014]
- CTP (activation); Escherichia coli, Rattus norvegicus [Waxman 1982, Larimore 1982, Desautels 1982, Goldberg 1985, Maurizi 1987, Goldberg 1994]
- CTP (hydrolysis at 82% the rate of ATP, supports proteolysis with 31% the efficiency of ATP); Escherichia coli [Waxman 1982]
- CTP (less efficient than ATP); Escherichia coli, Rattus norvegicus [Waxman 1982, Larimore 1982, Desautels 1982, Goldberg 1985, Maurizi 1987, Goldberg 1994]
- CTP (results in 122% activity with substrate alpha-casein, and 131% with peptide substrate glutaryl-Ala-Ala-Phe-4-methoxy-beta-naphthylamide compared to ATP in presence of Mg2+); Methanobrevibacter smithii [Pei 2016]
- dATP (activation); Escherichia coli [Waxman 1982, Larimore 1982, Goldberg 1985, Goldberg 1994]
- dATP (can replace ATP); Escherichia coli [Goldberg 1985]
- dATP (supports proteolysis with 75% the efficiency of ATP); Escherichia coli [Larimore 1982]
- dATP (supports proteolysis with 92% the efficiency of ATP); Escherichia coli [Waxman 1982]
- GTP (results in 85% activity with substrate alpha-casein, and 90% with peptide substrate glutaryl-Ala-Ala-Phe-4-methoxy-beta-naphthylamide compared to ATP in presence of Mg2+); Methanobrevibacter smithii [Pei 2016]
- replacement of ATP by its non-hydrolyzable analogue (AMP-PNP) leads to a marked decrease in the substrate transformation rate and a change of the mechanism of casein hydrolysis for nonprocessive; Escherichia coli [Kudzhaev 2018]
- UTP (activation); Escherichia coli, Rattus norvegicus [Waxman 1982, Larimore 1982, Desautels 1982, Goldberg 1985, Maurizi 1987, Goldberg 1994]
- UTP (hydrolysis at 77% the rate of ATP, supports proteolysis with 22% the efficiency of ATP); Escherichia coli [Waxman 1982]
- UTP (less efficient than ATP); Escherichia coli, Rattus norvegicus [Waxman 1982, Larimore 1982, Desautels 1982, Goldberg 1985, Maurizi 1987]
- UTP (results in 55% activity with substrate alpha-casein, and 64% with peptide substrate glutaryl-Ala-Ala-Phe-4-methoxy-beta-naphthylamide compared to ATP in presence of Mg2+); Methanobrevibacter smithii [Pei 2016]

Metals and ions:
- Co2+ cannot replace Mg2+; Escherichia coli [Modha 1990]
- maintenance of the holoenzyme does not require the addition of Mg2+; Saccharomyces cerevisiae [Lee 2008]
- the enzyme activity depends on divalent cations, no activity with Zn2+; Methanobrevibacter smithii [Pei 2016]
- Ca2+; Thermococcus kodakarensis, Archaeoglobus fulgidus [Fukui 2002, Botos 2005]
- Ca2+ (80-83% activity in presence of ATP compared to Mg2+); Methanobrevibacter smithii [Pei 2016]
- Ca2+ (activation, as Ca2+-ATP); Escherichia coli [Larimore 1982, Waxman 1985, Modha 1990, Goldberg 1994]
- Ca2+ (can replace Mg2+-ATP); Escherichia coli [Larimore 1982, Waxman 1985]
- Ca2+ (less effective in caseinolysis); Escherichia coli [Goldberg 1994]
- Ca2+ (poor substitute for Mg2+ in ATP hydrolysis); Escherichia coli [Modha 1990, Goldberg 1994]
- Ca2+ (slight); Escherichia coli [Modha 1990, Goldberg 1994]
- Ca2+ (slightly less effective than Mg2+-ATP); Escherichia coli [Larimore 1982]
- Ca2+ (with equal efficiency in peptide hydrolysis (not protein hydrolysis)); Escherichia coli [Waxman 1985, Goldberg 1994]
- Co2+ (65-70% activity in presence of ATP compared to Mg2+); Methanobrevibacter smithii [Pei 2016]
- Co2+ (supports the hydrolysis); Thermococcus kodakarensis [Fukui 2002]
- diphosphate (activation); Escherichia coli [Goldberg 1985, Goldberg 1994]
- diphosphate (in the presence of Mg2+, only peptide hydrolysis, not casein or serum albumin hydrolysis); Escherichia coli [Goldberg 1985]
- diphosphate (not); Escherichia coli, Rattus norvegicus [Larimore 1982, Desautels 1982]
- Mg2+; Saccharomyces cerevisiae, Thermococcus kodakarensis [Kutejova 1993, Fukui 2002]
- Mg2+ (10 mM); Escherichia coli [Menon 1987b]
- Mg2+ (5-7 mM); Escherichia coli [Waxman 1982]
- Mg2+ (ATP hydrolysis and protease activity); Escherichia coli, Brevibacillus brevis, Rattus norvegicus, Saccharomyces cerevisiae, Myxococcus xanthus [Waxman 1982, Goldberg 1994]
- Mg2+ (Mg2+ alone much less effective); Escherichia coli [Waxman 1985]
- Mg2+ (activates, presence of free Mg2+ ions inhibits the ATPase activity of the enzyme, the effect is eliminated in the presence of the protein substrate); Escherichia coli [Andrianova 2014]
- Mg2+ (activation, Mg2+ linked oligomerization modulates the catalytic activity); Mycolicibacterium smegmatis [Rudyak 2001]
- Mg2+ (as Mg2+-ATP); Escherichia coli [Larimore 1982, Waxman 1985, Goldberg 1985]
- Mg2+ (enzyme needs Mg2+ ions for its activity and stability. Properties compared with ATP-dependent proteases from different sources); Zea mays [Mertova 2002]
- Mg2+ (in absence, dissociation into monomers and/or dimers. In presence of Mg2+, strong and ATP-independent tendency to form hexamers); Escherichia coli [Park 2006]
- Mg2+ (magnesium-dependent activation and hexamerization of the Lon AAA+ protease. Mg2+-binding site structure analysis, Mg2+ is bound in the proteolytic groove); Meiothermus taiwanensis [Su 2016]
- Mg2+ (oligomerization is dependent on Mg2+); Escherichia coli, Mycolicibacterium smegmatis [Lee 2008]
- Mg2+ (required); Borreliella burgdorferi, Azorhizobium caulinodans, Pseudomonas protegens, Escherichia coli, Thermococcus kodakarensis, Archaeoglobus fulgidus, Thermoplasma acidophilum, Natrialba magadii, Thermococcus onnurineus, Haloferax volcanii, Xanthomonas citri pv. citri, Homo sapiens, Saccharomyces cerevisiae [Coleman 2009, Nakajima 2012, Takeuchi 2014, Redelberger 2013, Gimenez 2015, Karlowicz 2017, Zhou 2018, Brown 2018, Kereiche 2016, Kunova 2017]
- Mg2+ (required for maximal ATP-binding and essential for proteolytic activity); Escherichia coli [Goldberg 1987]
- Mg2+ (required, activates); Escherichia coli [Kudzhaev 2015]
- Mg2+ (required, activates, but excess of magnesium ions has an inhibitory effect on the hydrolysis of ATP); Escherichia coli [Kudzhaev 2017]
- Mg2+ (requirement); Escherichia coli, Rattus norvegicus, Saccharomyces cerevisiae, Brevibacillus brevis, Myxococcus xanthus, Bos taurus [Waxman 1982, Larimore 1982, Desautels 1982, Waxman 1985, Goldberg 1985, Goldberg 1987, Maurizi 1987, Menon 1987a, Menon 1987b, Menon 1987c, Chin 1988, Modha 1990, Kutejova 1993, Goldberg 1994, Goldberg 1992]
- Mg2+ (stabilizes the enzyme complex); Homo sapiens [Kereiche 2014]
- Mg2+ (strictly dependent on, activates. Enzyme Lon-like-Ms exhibits no cleavage activity without Mg2+, regardless of the presence or absence of ATP); Methanobrevibacter smithii [Pei 2016]
- Mg2+ required, activates; Escherichia coli [Kudzhaev 2018]
- Mn2+ (72-89% activity in presence of ATP compared to Mg2+); Methanobrevibacter smithii [Pei 2016]
- Mn2+ (can replace Mg2+-ATP); Escherichia coli [Larimore 1982, Waxman 1985, Menon 1987b]
- Mn2+ (only weak activity with Mn2+ alone); Escherichia coli [Waxman 1985]
- Mn2+ (requirement, as Mn2+-ATP); Escherichia coli [Larimore 1982, Waxman 1985, Menon 1987b]
- Mn2+ (slightly more effective than Mg2+-ATP); Escherichia coli [Larimore 1982]
- Mn2+ (supports the hydrolysis); Thermococcus kodakarensis [Fukui 2002]
- Mn2+ (with equal efficiency in peptide hydrolysis (not protein hydrolysis)); Escherichia coli [Waxman 1985]
- Ni2+ (16-20% activity in presence of ATP compared to Mg2+); Methanobrevibacter smithii [Pei 2016]
- Ni2+ (serves as a cofactor better than Mg2+ and Ca2+); Thermococcus kodakarensis [Fukui 2002]
- Tetraphosphate (activation, only peptide hydrolysis, in the presence of Mg2+); Escherichia coli [Goldberg 1985]
- Triphosphate (activation); Escherichia coli [Goldberg 1985, Goldberg 1994]
- Triphosphate (in the presence of Mg2+); Escherichia coli [Goldberg 1985]
- Triphosphate (linear triphosphate and metaphosphate); Escherichia coli [Goldberg 1985]
- Triphosphate (only peptide hydrolysis, not casein or serum albumin hydrolysis); Escherichia coli [Goldberg 1985]

References:
[Waxman 1982] Waxman, L.; Goldberg, A.L. Protease La from Escherichia coli hydrolyzes ATP and proteins in a linked fashion (1982), Proc. Natl. Acad. Sci. USA, 79, 4883-4887.
[Larimore 1982] Larimore, F.S.; Waxman, L.; Goldberg, A.L. Studies of the ATP-dependent proteolytic enzyme, protease La, from Escherichia coli (1982), J. Biol. Chem., 257, 4187-4195.
[Desautels 1982] Desautels, M.; Goldberg, A.L. Demonstration of an ATP-dependent, vanadate-sensitive endoprotease in the matrix of rat liver mitochondria (1982), J. Biol. Chem., 257, 11673-11679.
[Waxman 1985] Waxman, L.; Goldberg, A.L. Protease La, the lon gene product, cleaves specific fluorogenic peptides in an ATP-dependent reaction (1985), J. Biol. Chem., 260, 12022-12028.
[Goldberg 1985] Goldberg, A.L.; Waxman, L. The role of ATP hydrolysis in the breakdown of proteins and peptides by protease La from Escherichia coli (1985), J. Biol. Chem., 260, 12029-12034.
[Waxman 1986] Waxman, L.; Goldberg, A.L. Selectivity of intracellular proteolysis: protein substrates activate the ATP-dependent protease (La) (1986), Science, 232, 500-503.
[Sonezaki 1995] Sonezaki, S.; Okita, K.; Oba, T.; Ishii, Y.; Kondo, A.; Kato, Y. Protein substrates and heat shock reduce the DNA-binding ability of Escherichia coli Lon protease (1995), Appl. Microbiol. Biotechnol., 44, 484-488.
[Edmunds 1986] Edmunds, T.; Goldberg, A.L. Role of ATP hydrolysis in the degradation of proteins by protease La from Escherichia coli (1986), J. Cell. Biochem., 32, 187-191.
[Goldberg 1987] Goldberg, A.L.; Menon, A.S.; Goff, S.; Chin, D.T. The mechanism and regulation of the ATP-dependent protease La from Escherichia coli (1987), Biochem. Soc. Trans., 15, 809-811.
[Maurizi 1987] Maurizi, M.R. Degradation in vitro of bacteriophage lambda N protein by Lon protease from Escherichia coli (1987), J. Biol. Chem., 262, 2696-2703.
[Menon 1987a] Menon, A.S.; Waxman, L.; Goldberg, A.L. The energy utilized in protein breakdown by the ATP-dependent protease (La) from Escherichia coli (1987), J. Biol. Chem., 262, 722-726.
[Menon 1987b] Menon, A.S.; Goldberg, A.L. Binding of nucleotides to the ATP-dependent protease La from Escherichia coli (1987), J. Biol. Chem., 262, 14921-14928.
[Menon 1987c] Menon, A.S.; Goldberg, A.L. Protein substrates activate the ATP-dependent protease La by promoting nucleotide binding and release of bound ADP (1987), J. Biol. Chem., 262, 14929-14934.
[Chin 1988] Chin, D.T.; Goff, S.; Webster, T.; Smith, T.; Goldberg, A.L. Sequence of the lon gene in Escherichia coli. A heat-shock gene which encodes the ATP-dependent protease La (1988), J. Biol. Chem., 263, 11718-11728.
[Baker 1989] Baker, M.E. Location of enzymatic and DNA-binding domains on E. coli protease La (1989), FEBS Lett., 244, 31-33.
[Modha 1990] Modha, J.; Weiner, D.P.; Cullis, P.M.; Rivett, A.J. Effects of ATP analogues on the activity of the ion proteinase of Escherichia coli (1990), Biochem. Soc. Trans., 18, 589.
[Kutejova 1993] Kutejova, E.; Durcova, G.; Surovkova, E.; Kuzela, S. Yeast mitochondrial ATP-dependent protease: purification and comparison with the homologous rat enzyme and the bacterial ATP-dependent protease La (1993), FEBS Lett., 329, 47-50.
[Suzuki 1995] Suzuki, C.K.; Kutejova, E.; Suda, K. Analysis and purification of ATP-dependent mitochondrial lon protease of Saccharomyces cerevisiae (1995), Methods Enzymol., 260, 486-494.
[Wang 1993] Wang, N.; Gottesman, S.; Willingham, M.C.; Gottesman, M.M.; Maurizi, M.R. A human mitochondrial ATP-dependent protease that is highly homologous to bacterial Lon protease (1993), Proc. Natl. Acad. Sci. USA, 90, 11247-11251.
[Fischer 1993] Fischer, H.; Glockshuber, R. ATP hydrolysis is not stoichiometrically linked with proteolysis in the ATP-dependent protease La from Escherichia coli (1993), J. Biol. Chem., 268, 22502-22507.
[Sonezaki 1994] Sonezaki, S.; Konda, A.; Oba, T.; Ishii, Y.; Kato, Y.; Nakayama, H. Overproduction and purification of Lon protease from Escherichia coli using a maltose-binding protein fusion system (1994), Appl. Microbiol. Biotechnol., 42, 313-318.
[Goldberg 1994] Goldberg, A.L.; Moerschell, R.P.; Chung, C.H.; Maurizi, M.R. ATP-dependent protease La (lon) from Escherichia coli (1994), Methods Enzymol., 244, 350-375.
[Goldberg 1992] Goldberg, A.L. The mechanism and functions of ATP-dependent proteases in bacterial and animal cells (1992), Eur. J. Biochem., 203, 9-23.
[Chung 1981] Chung, C.H.; Goldberg, A.L. The product of the lon (capR) gene in Escherichia coli is the ATP-dependent protease, protease La (1981), Proc. Natl. Acad. Sci. USA, 78, 4931-4935.
[Ito 1992] Ito, K.; Ugata, S.; Yamagata, H. Cloning, characterization, and inactivation of the Bacillus brevis lon gene (1992), J. Bacteriol., 174, 2281-2287.
[Tojo 1993] Tojo, N.; Inouye, S.; Komano, T. Cloning and nucleotide sequence of the Myxococcus xanthus lon gene: indispensability of lon for vegetative growth (1993), J. Bacteriol., 175, 2271-2277.
[Rudyak 2001] Rudyak, S.G.; Brenowitz, M.; Shrader, T.E. Mg2+-linked oligomerization modulates the catalytic activity of the Lon (La) protease from Mycobacterium smegmatis (2001), Biochemistry, 40, 9317-9323.
[Thomas-Wohlever 2002] Thomas-Wohlever, J.; Lee, I. Kinetic characterization of the peptidase activity of Escherichia coli lon reveals the mechanistic similarities in ATP-dependent hydrolysis of peptide and protein substrates (2002), Biochemistry, 41, 9418-9425.
[Wagner 1997] Wagner, I.; van Dyck, L.; Savel'ev, A.S.; Neupert, W.; Langer, T. Autocatalytic processing of the ATP-dependent PIM1 protease: crucial function of a pro-region for sorting to mitochondria (1997), EMBO J., 16, 7317-7325.
[van Dyck 1998] van Dyck, L.; Neupert, W.; Langer, T. The ATP-dependent PIM1 protease is required for the expression of intron-containing genes in mitochondria (1998), Genes Dev., 12, 1515-1524.
[Fukui 2002] Fukui, T.; Eguchi, T.; Atomi, H.; Imanaka, T. A membrane-bound archaeal Lon protease displays ATP-independent proteolytic activity towards unfolded proteins and ATP-dependent activity for folded proteins (2002), J. Bacteriol., 184, 3689-3698.
[Van Dyck 1994] Van Dyck, L.; Pearce, D.A.; Sherman, F. PIM1 encodes a mitochondrial ATP-dependent protease that is required for mitochondrial function in the yeast Saccharomyces cerevisiae (1994), J. Biol. Chem., 269, 238-242.
[Teichmann 1996] Teichmann, U.; van Dyck, L.; Guiard, B.; Fischer, H.; Glockshuber, R.; Neupert, W.; Langer, T. Substitution of PIM1 protease in mitochondria by Escherichia coli Lon protease (1996), J. Biol. Chem., 271, 10137-10142.
[Savel'ev 1998] Savel'ev, A.S.; Novikova, L.A.; Kovaleva, I.E.; Luzikov, V.N.; Neupert, W.; Langer, T. ATP-dependent proteolysis in mitochondria. m-AAA protease and PIM1 protease exert overlapping substrate specificities and cooperate with the mtHsp70 system (1998), J. Biol. Chem., 273, 20596-20602.
[Patterson 2004] Patterson, J.; Vineyard, D.; Thomas-Wohlever, J.; Behshad, R.; Burke, M.; Lee, I. Correlation of an adenine-specific conformational change with the ATP-dependent peptidase activity of Escherichia coli Lon (2004), Biochemistry, 43, 7432-7442.
[Botos 2005] Botos, I.; Melnikov, E.E.; Cherry, S.; Kozlov, S.; Makhovskaya, O.V.; Tropea, J.E.; Gustchina, A.; Rotanova, T.V.; Wlodawer, A. Atomic-resolution crystal structure of the proteolytic domain of Archaeoglobus fulgidus lon reveals the conformational variability in the active sites of lon proteases (2005), J. Mol. Biol., 351, 144-157.
[Park 2006] Park, S.C.; Jia, B.; Yang, J.K.; Van, D.L.; Shao, Y.G.; Han, S.W.; Jeon, Y.J.; Chung, C.H.; Cheong, G.W. Oligomeric structure of the ATP-dependent protease La (Lon) of Escherichia coli (2006), Mol. Cell, 21, 129-134.
[Ngo 2007] Ngo, J.K.; Davies, K.J. Importance of the lon protease in mitochondrial maintenance and the significance of declining lon in aging (2007), Ann. N. Y. Acad. Sci., 1119, 78-87.
[Cohn 2007] Cohn, M.T.; Ingmer, H.; Mulholland, F.; J?rgensen, K.; Wells, J.M.; Br?ndsted, L. Contribution of conserved ATP-dependent proteases of Campylobacter jejuni to stress tolerance and virulence (2007), Appl. Environ. Microbiol., 73, 7803-7813.
[Luo 2008] Luo, S.; McNeill, M.; Myers, T.G.; Hohman, R.J.; Levine, R.L. Lon protease promotes survival of Escherichia coli during anaerobic glucose starvation (2008), Arch. Microbiol., 189, 181-185.
[Vineyard 2006a] Vineyard, D.; Zhang, X.; Lee, I. Transient kinetic experiments demonstrate the existence of a unique catalytic enzyme form in the peptide-stimulated ATPase mechanism of Escherichia coli Lon protease (2006), Biochemistry, 45, 11432-11443.
[Vineyard 2006b] Vineyard, D.; Patterson-Ward, J.; Lee, I. Single-turnover kinetic experiments confirm the existence of high- and low-affinity ATPase sites in Escherichia coli Lon protease (2006), Biochemistry, 45, 4602-4610.
[Frase 2006] Frase, H.; Hudak, J.; Lee, I. Identification of the proteasome inhibitor MG262 as a potent ATP-dependent inhibitor of the Salmonella enterica serovar Typhimurium Lon protease (2006), Biochemistry, 45, 8264-8274.
[Patterson-Ward 2007] Patterson-Ward, J.; Huang, J.; Lee, I. Detection and characterization of two ATP-dependent conformational changes in proteolytically inactive Escherichia coli Lon mutants by stopped flow kinetic techniques (2007), Biochemistry, 46, 13593-13605.
[Lee 2008] Lee, I.; Suzuki, C.K. Functional mechanics of the ATP-dependent Lon protease- lessons from endogenous protein and synthetic peptide substrates (2008), Biochim. Biophys. Acta, 1784, 727-735.
[Kuroda 2006] Kuroda, A. A polyphosphate-lon protease complex in the adaptation of Escherichia coli to amino acid starvation (2006), Biosci. Biotechnol. Biochem., 70, 325-331.
[Bertani 2007] Bertani, I.; Rampioni, G.; Leoni, L.; Venturi, V. The Pseudomonas putida Lon protease is involved in N-acyl homoserine lactone quorum sensing regulation (2007), BMC Microbiol., 7, 71.
[Choy 2007] Choy, J.S.; Aung, L.L.; Karzai, A.W. Lon protease degrades transfer-messenger RNA-tagged proteins (2007), J. Bacteriol., 189, 6564-6571.
[Lu 2007] Lu, B.; Yadav, S.; Shah, P.G.; Liu, T.; Tian, B.; Pukszta, S.; Villaluna, N.; Kutejova, E.; Newlon, C.S.; Santos, J.H.; Suzuki, C.K. Roles for the human ATP-dependent Lon protease in mitochondrial DNA maintenance (2007), J. Biol. Chem., 282, 17363-17374.
[Lee 2006b] Lee, I.; Berdis, A.J.; Suzuki, C.K. Recent developments in the mechanistic enzymology of the ATP-dependent Lon protease from Escherichia coli: highlights from kinetic studies (2006), Mol. Biosyst., 2, 477-483.
[Granot 2007] Granot, Z.; Kobiler, O.; Melamed-Book, N.; Eimerl, S.; Bahat, A.; Lu, B.; Braun, S.; Maurizi, M.R.; Suzuki, C.K.; Oppenheim, A.B.; Orly, J. Turnover of mitochondrial steroidogenic acute regulatory (StAR) protein by Lon protease: the unexpected effect of proteasome inhibitors (2007), Mol. Endocrinol., 21, 2164-2177.
[Rotanova 2006] Rotanova, T.V.; Botos, I.; Melnikov, E.E.; Rasulova, F.; Gustchina, A.; Maurizi, M.R.; Wlodawer, A. Slicing a protease: structural features of the ATP-dependent Lon proteases gleaned from investigations of isolated domains (2006), Protein Sci., 15, 1815-1828.
[Mertova 2002] Mertova, J.; Almasiova, M.; Perecko, D.; Bilka, F.; Benesova, M.; Bezakova, L.; Psenak, M.; Kutejova, E. ATP-dependent Lon protease from maize mitochondria - comparison with the other Lon proteases (2002), Biologia, 57, 739-745.
[Takaya 2008] Takaya, A.; Tabuchi, F.; Tsuchiya, H.; Isogai, E.; Yamamoto, T. Negative regulation of quorum-sensing systems in Pseudomonas aeruginosa by ATP-dependent Lon protease (2008), J. Bacteriol., 190, 4181-4188.
[Coleman 2009] Coleman, J.L.; Katona, L.I.; Kuhlow, C.; Toledo, A.; Okan, N.A.; Tokarz, R.; Benach, J.L. Evidence that two ATP-dependent (Lon) proteases in Borrelia burgdorferi serve different functions (2009), PLoS Pathog., 5, e1000676.
[Liao 2013] Liao, J.H.; Ihara, K.; Kuo, C.I.; Huang, K.F.; Wakatsuki, S.; Wu, S.H.; Chang, C.I. Structures of an ATP-independent Lon-like protease and its complexes with covalent inhibitors (2013), Acta Crystallogr. Sect. D, 69, 1395-1402.
[Li 2013] Li, J.K.; Liao, J.H.; Li, H.; Kuo, C.I.; Huang, K.F.; Yang, L.W.; Wu, S.H.; Chang, C.I. The N-terminal substrate-recognition domain of a LonC protease exhibits structural and functional similarity to cytosolic chaperones (2013), Acta Crystallogr. Sect. D, 69, 1789-1797.
[Nakajima 2012] Nakajima, A.; Aono, T.; Tsukada, S.; Siarot, L.; Ogawa, T.; Oyaizu, H. Lon protease of Azorhizobium caulinodans ORS571 is required for suppression of reb gene expression (2012), Appl. Environ. Microbiol., 78, 6251-6261.
[Takeuchi 2014] Takeuchi, K.; Tsuchiya, W.; Noda, N.; Suzuki, R.; Yamazaki, T.; Haas, D. Lon protease negatively affects GacA protein stability and expression of the Gac/Rsm signal transduction pathway in Pseudomonas protegens (2014), Environ. Microbiol., 16, 2538-2549.
[Ambro 2014] Ambro, L.; Pevala, V.; Ondrovicova, G.; Bellova, J.; Kunova, N.; Kutejova, E.; Bauer, J. Mutations to a glycine loop in the catalytic site of human Lon changes its protease, peptidase and ATPase activities (2014), FEBS J., 281, 1784-1797.
[Redelberger 2013] Redelberger, D.; Genest, O.; Arabet, D.; Mejean, V.; Ilbert, M.; Iobbi-Nivol, C. Quality control of a molybdoenzyme by the Lon protease (2013), FEBS Lett., 587, 3935-3942.
[Kereiche 2014] Kereiche, S.; Kovacik, L.; Pevala, V.; Ambro, L.; Bellova, J.; Kutejova, E.; Raska, I. Three-dimensional reconstruction of the S885A mutant of human mitochondrial Lon protease (2014), Folia Biol. (Praha), 60 Suppl 1, 62-65.
[Smakowska 2014] Smakowska, E.; Czarna, M.; Janska, H. Mitochondrial ATP-dependent proteases in protection against accumulation of carbonylated proteins (2014), Mitochondrion, 19, 245-251.
[Wohlever 2014] Wohlever, M.L.; Baker, T.A.; Sauer, R.T. Roles of the N domain of the AAA+ Lon protease in substrate recognition, allosteric regulation and chaperone activity (2014), Mol. Microbiol., 91, 66-78.
[Gur 2012] Gur, E.; Vishkautzan, M.; Sauer, R. Protein unfolding and degradation by the AAA+ Lon protease (2012), Protein Sci., 21, 268-278.
[Andrianova 2014] Andrianova, A.; Kudzhaev, A.; Serova, O.; Dergousova, N.; Rotanova, T. Role of alpha-helical domains in functioning of ATP-dependent Lon protease of Escherichia coli (2014), Russ. J. Bioorg. Chem., 40, 620-627.
[Kudzhaev 2017] Kudzhaev, A.; Andrianova, A.; Dubovtseva, E.; Serova, O.; Rotanova, T. Role of the inserted alpha-helical domain in E. coli ATP-dependent lon protease function (2017), Acta Naturae, 9, 75-81 .
[Pei 2016] Pei, J.; Yan, J.; Jiang, Y. Characterization of the ATP-dependent Lon-like protease in Methanobrevibacter smithii (2016), Archaea, 2016, 5759765 .
[Pinti 2016] Pinti, M.; Gibellini, L.; Nasi, M.; De Biasi, S.; Bortolotti, C.A.; Iannone, A.; Cossarizza, A. Emerging role of Lon protease as a master regulator of mitochondrial functions (2016), Biochim. Biophys. Acta, 1857, 1300-1306 .
[Gimenez 2015] Gimenez, M.; Cerletti, M.; De Castro, R. Archaeal membrane-associated proteases Insights on Haloferax volcanii and other haloarchaea (2015), Front. Microbiol., 6, 39 .
[Karlowicz 2017] Karlowicz, A.; Wegrzyn, K.; Gross, M.; Kaczynska, D.; Ropelewska, M.; Siemiatkowska, M.; Bujnicki, J.M.; Konieczny, I. Defining the crucial domain and amino acid residues in bacterial Lon protease for DNA binding and processing of DNA-interacting substrates (2017), J. Biol. Chem., 292, 7507-7518 .
[An 2015] An, Y.J.; Na, J.H.; Kim, M.I.; Cha, S.S. Structural basis for the ATP-independent proteolytic activity of LonB proteases and reclassification of their AAA+ modules (2015), J. Microbiol., 53, 711-717 .
[Zhou 2018] Zhou, X.; Teper, D.; Andrade, M.O.; Zhang, T.; Chen, S.; Song, W.Y.; Wang, N. A phosphorylation switch on Lon protease regulates bacterial type III secretion system in host (2018), mBio, 9, e02146-17 .
[Lee 2018] Lee, J.H.; Ancona, V.; Zhao, Y. Lon protease modulates virulence traits in Erwinia amylovora by direct monitoring of major regulators and indirectly through the Rcs and Gac-Csr regulatory systems (2018), Mol. Plant Pathol., 19, 827-840 .
[Brown 2018] Brown, B.L.; Vieux, E.F.; Kalastavadi, T.; Kim, S.; Chen, J.Z.; Baker, T.A. N domain of the Lon AAA+ protease controls assembly and substrate choice (2018), Protein Sci., 28, 1239-1251 .
[Kudzhaev 2015] Kudzhaev, A.; Andrianova, A.; Serova, O.; Arkhipova, V.; Dubovtseva, E.; Rotanova, T. The effect of mutations in the inserted domain of ATP-dependent Lon protease from E. coli on the enzyme function (2015), Russ. J. Bioorg. Chem., 41, 518-524 .
[Kudzhaev 2018] Kudzhaev, A.; Dubovtseva, E.; Serova, O.; Andrianova, A.; Rotanova, T. Effect of the deletion of the (173-280) fragment of the inserted alpha-helical domain on the functional properties of ATP-dependent Lon protease from E. coli (2018), Russ. J. Bioorg. Chem., 44, 518-527 .
[Kereiche 2016] Kereiche, S.; Kovacik, L.; Bednar, J.; Pevala, V.; Kunova, N.; Ondrovicova, G.; Bauer, J.; Ambro, L.; Bellova, J.; Kutejova, E.; Raska, I. The N-terminal domain plays a crucial role in the structure of a full-length human mitochondrial Lon protease (2016), Sci. Rep., 6, 33631 .
[Kunova 2017] Kunova, N.; Ondrovicova, G.; Bauer, J.A.; Bellova, J.; Ambro, L.; Martinakova, L.; Kotrasova, V.; Kutejova, E.; Pevala, V. The role of Lon-mediated proteolysis in the dynamics of mitochondrial nucleic acid-protein complexes (2017), Sci. Rep., 7, 631 .
[Sivertsson 2019] Sivertsson, E.M.; Jackson, S.E.; Itzhaki, L.S. The AAA+ protease ClpXP can easily degrade a 31 and a 52-knotted protein (2019), Sci. Rep., 9, 2421 .
[Lin 2016] Lin, C.C.; Su, S.C.; Su, M.Y.; Liang, P.H.; Feng, C.C.; Wu, S.H.; Chang, C.I. Structural insights into the allosteric operation of the Lon AAA+ protease (2016), Structure, 24, 667-675 .
[Su 2016] Su, S.C.; Lin, C.C.; Tai, H.C.; Chang, M.Y.; Ho, M.R.; Babu, C.S.; Liao, J.H.; Wu, S.H.; Chang, Y.C.; Lim, C.; Chang, C.I. Structural basis for the magnesium-dependent activation and hexamerization of the Lon AAA+ protease (2016), Structure, 24, 676-686 .